MNXR112423: S-adenosyl-L-methionine:dTDP-4-amino-2,3,4,6-tetradeoxy-D-glucose N,N-dimethyltransferase

Reaction: 2 S-adenosyl-L-homocysteine + dTDP-alpha-D-forosamine + 2 H(+) = 2 S-adenosyl-L-methionine + dTDP-4-amino-2,3,4,6-tetradeoxy-alpha-D-erythro-hexopyranose
Mass and charge balanced.
Compounds:
- S-adenosyl-L-homocysteine (MNXM1102167; chebi:57856), C14H20N6O5S, charge 0, SMILES NC1=NC=NC2=C1N=CN2[C@@H]1O[C@H](CSCC[C@H]([NH3+])C(=O)[O-])[C@@H](O)[C@H]1O
- dTDP-alpha-D-forosamine (MNXM11460; chebi:90947), C18H30N3O12P2, charge -1, SMILES CC1=CN([C@H]2C[C@H](O)[C@@H](COP(=O)([O-])OP(=O)([O-])O[C@@H]3CC[C@H]([NH+](C)C)[C@@H](C)O3)O2)C(=O)NC1=O
- H(+) (MNXM1; mnx:PROTON), H, charge 1, SMILES [H+]
- S-adenosyl-L-methionine (MNXM1363767; chebi:59789), C15H23N6O5S, charge 1, SMILES C[S+](CC[C@H]([NH3+])C(=O)[O-])C[C@H]1O[C@@H](N2C=NC3=C2N=CN=C3N)[C@H](O)[C@@H]1O
- dTDP-4-amino-2,3,4,6-tetradeoxy-alpha-D-erythro-hexopyranose (MNXM7329; chebi:90945), C16H26N3O12P2, charge -1, SMILES CC1=CN([C@H]2C[C@H](O)[C@@H](COP(=O)([O-])OP(=O)([O-])O[C@@H]3CC[C@H]([NH3+])[C@@H](C)O3)O2)C(=O)NC1=O
EC numbers: 2.1.1.-; 2.1.1.324 (dTDP-4-amino-2,3,4,6-tetradeoxy-D-glucose N,N-dimethyltransferase)

The same reaction in each source database:
- KEGG R08932 (S-adenosyl-L-methionine:dTDP-4-amino-2,3,4,6-tetradeoxy-D-glucose N,N-dimethyltransferase): dTDP-4-amino-2,3,4,6-tetradeoxy-D-glucose + 2 S-Adenosyl-L-methionine <=> dTDP-D-forosamine + 2 S-Adenosyl-L-homocysteine
- MetaCyc RXN-17384: 2 S-adenosyl-L-methionine + dTDP-4-amino-2,3,4,6-tetradeoxy-alpha-D-erythro-hexopyranose => 2 S-adenosyl-L-homocysteine + dTDP-alpha-D-forosamine + 2 H+
- Rhea 49148: dTDP-4-amino-2,3,4,6-tetradeoxy-alpha-D-erythro-hexopyranose + 2 S-adenosyl-L-methionine = dTDP-alpha-D-forosamine + 2 S-adenosyl-L-homocysteine + 2 H(+)
- ModelSEED rxn15873 (S-adenosyl-L-methionine:dTDP-4-amino-2,3,4,6-tetradeoxy-D-glucose N-methyltransferase (dTDP-D-forosamine-forming); R08932): 2 S-Adenosyl-L-methionine + dTDP-4-amino-2,3,4,6-tetradeoxy-D-glucose = 2 S-Adenosyl-homocysteine + 2 H+ + dTDP-D-forosamine
